Pentose phosphate pathway in Staphylococcus aureus (strain COL)

Class: Carbohydrate degradation

Member: Transketolase, gene tkt (SACOL1377), UniProt Q5HG77, EC 2.2.1.1
  D-sedoheptulose 7-phosphate + D-glyceraldehyde 3-phosphate = aldehydo-D-ribose 5-phosphate + D-xylulose 5-phosphate [RHEA:10508]
  Cofactors: Mg(2+), Ca(2+), Mn(2+), Co(2+), thiamine diphosphate
  Evidence for the pathway: curator inference

Sub-pathway: D-ribose 5-phosphate from D-ribulose 5-phosphate (non-oxidative stage)
Step 1 of 1: Ribose-5-phosphate isomerase A, gene rpiA (SACOL2329), UniProt Q5HDM1, EC 5.3.1.6
  aldehydo-D-ribose 5-phosphate = D-ribulose 5-phosphate [RHEA:14657]
  Evidence for the pathway: by sequence model

Sub-pathway: D-ribulose 5-phosphate from D-glucose 6-phosphate (oxidative stage)
Step 3 of 3: 6-phosphogluconate dehydrogenase, decarboxylating, gene gnd (SACOL1554), UniProt Q5HFR2, EC 1.1.1.44
  6-phospho-D-gluconate + NADP(+) = D-ribulose 5-phosphate + CO2 + NADPH [RHEA:10116]
  Evidence for the pathway: by similarity
